N-Acetylneuraminyl-D-galactosyl-N-acetyl-D-galactosaminyl-(N-acetylneuraminyl)-D-galactosyl-D-glucosylceramide
KEGG compound C04927
Also called: GD1a; NeuAc-alpha2->3Gal-beta1->3GalNAc-beta1->4(NeuAc-alpha2->3)LacCer; NeuAc-alpha2->3Gal-beta1->3GalNAc-beta1->4(NeuAc-alpha2->3)Gal-beta1->4Glc-beta1->1'Cer

## Properties
- Formula: C67H113N4O39R

## Reactions
- CMP-N-acetylneuraminate + D-Galactosyl-N-acetyl-D-galactosaminyl-(N-acetylneuraminyl)-D-galactosyl-D-glucosylceramide <=> CMP + N-Acetylneuraminyl-D-galactosyl-N-acetyl-D-galactosaminyl-(N-acetylneuraminyl)-D-galactosyl-D-glucosylceramide (R04648, EC 2.4.3.2, 2.4.99.2)
- D-Galactosyl-N-acetyl-D-galactosaminyl-(N-acetylneuraminyl)-D-galactosyl-D-glucosylceramide + N-Acetylneuraminate <=> N-Acetylneuraminyl-D-galactosyl-N-acetyl-D-galactosaminyl-(N-acetylneuraminyl)-D-galactosyl-D-glucosylceramide + H2O (R04650, EC 3.2.1.18)
- CMP-N-acetylneuraminate + N-Acetylneuraminyl-D-galactosyl-N-acetyl-D-galactosaminyl-(N-acetylneuraminyl)-D-galactosyl-D-glucosylceramide <=> CMP + GT1a (R04660, EC 2.4.99.-)
- CMP-N-acetylneuraminate + N-Acetylneuraminyl-D-galactosyl-N-acetyl-D-galactosaminyl-(N-acetylneuraminyl)-D-galactosyl-D-glucosylceramide <=> CMP + GT1b (R04661, EC 2.4.3.8)

## Pathways
- IgSF CAM signaling (map04517)

## Networks
- IgSF CAM signaling (nt06546)

## Comment
- Generic compound in reaction hierarchy
- Same as: G00111

## Cross-references
- PubChem: 7473
